# 5-amino-6-(5-phospho-D-ribitylamino)uracil phosphatase
EC 3.1.3.104
Class: Hydrolases > Acting on ester bonds > Phosphoric-monoester hydrolases
Systematic name: 5-amino-6-(5-phospho-D-ribitylamino)uracil phosphohydrolase
Also called: 5-amino-6-ribitylamino-2,4(1H,3H)-pyrimidinedione 5'-phosphate phosphatase

Reaction
- 5-amino-6-(5-phospho-D-ribitylamino)uracil + H2O = 5-amino-6-(D-ribitylamino)uracil + phosphate

Reactions in KEGG
- 5-Amino-6-(5'-phospho-D-ribitylamino)uracil + H2O <=> 5-Amino-6-(1-D-ribitylamino)uracil + Orthophosphate (R07280)

Substrates
- 5-amino-6-(5-phospho-D-ribitylamino)uracil; H2O

Products
- 5-amino-6-(D-ribitylamino)uracil; phosphate

Pathways
- Riboflavin metabolism (map00740)
- Metabolic pathways (map01100)
- Biosynthesis of secondary metabolites (map01110)

Comment
- Requires Mg2+. The enzyme, which is found in plants and bacteria, is part of a pathway for riboflavin biosynthesis. Most forms of the enzyme has a broad substrate specificity [1,3].

Orthologs
- FMN hydrolase / 5-amino-6-(5-phospho-D-ribitylamino)uracil phosphatase (FHY1, K20860): Arabidopsis FHY1
- FMN hydrolase / 5-amino-6-(5-phospho-D-ribitylamino)uracil phosphatase (ybjI, K20861): E. coli ybjI
- 5-amino-6-(5-phospho-D-ribitylamino)uracil phosphatase (ycsE, yitU, K21064)
- FMN hydrolase / 5-amino-6-(5-phospho-D-ribitylamino)uracil phosphatase (yigB, K20862): E. coli yigB
- 5-amino-6-(5-phospho-D-ribitylamino)uracil phosphatase (PYRP2, K22912): Arabidopsis AT4G11570
- 5-amino-6-(5-phospho-D-ribitylamino)uracil phosphatase (K21063)

History
- EC 3.1.3.104 created 2016

References
- Haase I et al. Enzymes from the haloacid dehalogenase (HAD) superfamily catalyse the elusive dephosphorylation step of riboflavin biosynthesis. Chembiochem 14:2272-5 (2013) PMID:24123841
- London N et al. Covalent docking predicts substrates for haloalkanoate dehalogenase superfamily phosphatases. Biochemistry 54:528-37 (2015) PMID:25513739
- Sarge S et al. Catalysis of an Essential Step in Vitamin B2 Biosynthesis by a Consortium of Broad Spectrum Hydrolases. Chembiochem 16:2466-9 (2015) PMID:26316208
